# Q3UPN1
Organism: Mus musculus

Receptors in cell-cell communication lists:
D3YYP8: listed by OmniPath ligrecextra; stimulation; PMID 10438935
Itga9 (Integrin alpha-9): listed by OmniPath ligrecextra; PMID 10209034, 10926928
Itgad (Integrin alpha-D): listed by OmniPath ligrecextra; stimulation; PMID 10438935
Itgb1 (Integrin beta-1): listed by OmniPath ligrecextra; stimulation; PMID 22623428, 19057841, 11751331, 19738201, 12097820
Itgb7 (Integrin beta-7): listed by OmniPath ligrecextra; PMID 12682249
Q792F9: listed by OmniPath ligrecextra; stimulation; PMID 22623428, 11751331, 19738201